Gut Microbiota tryptophan metabolism: Regulation of mucus release by tryptamine through GPCR HTR4. (Human-Bacteroides thetaiotaomicron)
GO-CAM causal activity model. Organism: Homo sapiens, Bacteroides thetaiotaomicron VPI-5482.

Steps, upstream to downstream:
1. L-tryptophan decarboxylase activity, enabled by trpC [direct assay: PMID 33299969]
   L-tryptophan zwitterion => tryptaminium [PMID 33299969]
   part of: obsolete L-tryptophan metabolic process [PMID 33299969]

2. G protein-coupled serotonin receptor activity, enabled by HTR4 [sequence similarity: GO_REF:0000024]
   occurs in: plasma membrane (part of intestine goblet cell) [GO_REF:0000024]
   part of: G protein-coupled receptor signaling pathway (part of mucus secretion (part of maintenance of gastrointestinal epithelium)) [GO_REF:0000024]
   small-molecule activator (+): tryptaminium
   indirectly positively regulates (+) step 3 (MUC2 extracellular matrix structural constituent) [sequence similarity: PMID 33299969]

3. extracellular matrix structural constituent, enabled by MUC2 [sequence similarity: GO_REF:0000024]
   occurs in: mucus layer (part of intestine goblet cell) [GO_REF:0000024]
   part of: mucus secretion (part of maintenance of gastrointestinal epithelium) [PMID 17058067]

Gene products: HTR4, MUC2, trpC